Glycosyl-4,4'-diaponeurosporenoate acyltransferase (gene CRTO, UniProt Q4L979, HMDBP14435)

Organism: Staphylococcus haemolyticus JCSC1435
EC: 2.3.1.-
Specific function: Catalyzes the acylation of glycosyl-4,4'-diaponeurosporenoate, i.e. the esterification of glucose at the C6'' position with the carboxyl group of the C(15) fatty acid 12-methyltetradecanoic acid, to yield staphyloxanthin. This is the last step in the biosynthesis of this orange pigment, present in most staphylococci strains (By similarity).
Domains: CrtO (PF18927)

Associated metabolites
Staphyloxanthin

Pathways
Biosynthesis of secondary metabolites (map01110); Carotenoid biosynthesis (map00906); staphyloxanthin biosynthesis

Gene Ontology
Biological process: carotenoid biosynthetic process
Cellular component: plasma membrane; integral to membrane
Molecular function: transferase activity, transferring acyl groups

References
PMID 16237012